Curated model of A. baumannii AYE (BioModels MODEL2406250007): Biotin metabolism
Organism: Acinetobacter baumannii AYE
6 reactions and 5 genes.

reaction | equation | compartment | EC | gene rule | PMID
AOXSr: 8-amino-7-oxononanoate synthase | L-Alanine + H+ + Pimeloyl-CoA <-> 8-Amino-7-oxononanoate + CO2 + Coenzyme A | cytosol | 2.3.1.47 | ABAYE_RS14970 | -
AMAOTr: Adenosylmethionine-8-amino-7-oxononanoate transaminase | 8-Amino-7-oxononanoate + S-Adenosyl-L-methionine <-> S-Adenosyl-4-methylthio-2-oxobutanoate + 7,8-Diaminononanoate | cytosol | 2.6.1.62 | ABAYE_RS14975 | -
DBTS: Dethiobiotin synthase | ATP + CO2 + 7,8-Diaminononanoate -> ADP + Dethiobiotin + 3 H+ + Phosphate | cytosol | 6.3.3.3 | ABAYE_RS14960 | -
BTS3r: Biotin synthase | Dethiobiotin + 2 Sulfur -> Biotin + Hydrogen sulfide | cytosol | 2.8.1.6 | ABAYE_RS10850 | -
BACCL: Biotin acetyl CoA carboxylase ligase | ATP + Biotin + H+ -> Biotinyl 5 AMP + Diphosphate | cytosol | 6.3.4.10, 6.2.1.11, 6.3.4.15, 6.3.4.11, 6.3.4.9 | ABAYE_RS15030 | -
BACCL2 | Apo carboxylase + Biotinyl 5 AMP + Holo carboxylase -> AMP | cytosol | - | ABAYE_RS15030 | -